EC 3.5.1.5: urease (BRENDA) (part 1 of 10)
Reaction: Urea + H2O = CO2 + 2 NH3
Class: Hydrolases > Acting on carbon-nitrogen bonds, other than peptide bonds > In linear amides
Synonyms: More, Arthritogenic cationic 19 kDa antigen, Urea amidohydrolase, BPU, JBU, PMU, JBURE-II, canatoxin, acid urease, embryo-specific soybean urease, urease, HPU, urease JBURE-IIb, jack bean urease, urea amido hydrolase, Eu4, UreC, Eu1
BRENDA pathways: urea cycle
KEGG pathways: Microbial metabolism in diverse environments; Purine metabolism
MetaCyc pathways: urea degradation II

Protein in Canavalia ensiformis: i.e. jack bean [Alagna 1984]; studied in [Dixon 1979a, Dixon 1980, Dixon 1979b, Butler 1977, Dixon 1976, Butler 1987, Houimel 1999, Amtul 2004, Tanaka 2004, Amtul 2006, Murafuji 2006, Khan 2006a, Khan 2006b, Krajewska 2005, Krajewska 2007, Sivapriya 2007, Dominguez 2008, Ayaz 2006, Kot 2006a, Kot 2006b, Saburova 2008, Krajewska 2008, Balasubramanian 2009, Marlier 2010, Kot 2010]; studied in [Shabana 2010, You 2010, Arfan 2010, Akhtar 2010, Krajewska 2011, Krajewska 2009, Khan 2010a, Mangaldas 2010, Berlicki 2012, Khan 2010b, Aslam 2011, Defferrari 2011, Khan 2014b, Adsul 2013]; commercial preparation [Godjevargova 2005]; JBURE-II (Q8H6V8) [Mulinari 2007, Follmer 2008]; P07374 [Becker-Ritt 2007, Balasubramanian 2010, Lodhi 2014, Saeed 2014, Du 2012, Tekiner 2012, Rauf 2012, Dogac 2016, Tian 2015, Rehman 2019, Abdul Fattah 2018, Rauf 2015, Mazzei 2017, Krajewska 2016, Ponnuvel 2015]; Jack bean [Khan 2004, Zaheer-ul-Haq 2008, Font 2008, Kot 2008, Ansari 2009]; JBURE-II (E6Y5X0) [Mulinari 2011]
Reaction and mechanism in Canavalia ensiformis: urea + H2O = CO2 + 2 NH3 (active site contains three ionazable groups with pKa-values of 5.3, 6.6 and 9.0 that participate both in catalysis and substrate binding) [Krajewska 2005]
Natural substrates and products in Canavalia ensiformis: insecticidal activity of the jack bean ureases JBU and canatoxin. JBU and canatoxin are able to induce activation of rabbit blood platelets [Follmer 2008]; insecticidal activity of the jack bean ureases JBU and canatoxin. JBU is slightly less toxic than canatoxin. JBU isnot lethal to mice or rats when given intraperitoneally. JBU and canatoxin are able to induce activation of rabbit blood platelets [Follmer 2008]; the urease impairs growth of selected phytopathogenic fungi at sub-micromolar concentrations. This antifungal property of ureases is not affected by treatment of the proteins with an irreversible inhibitor of the ureolytic activity. Ureases probably contribute to the plant arsenal of defense compounds against predators and phytopathogens [Becker-Ritt 2007]; urea + H2O -> CO2 + 2 NH3 [Lodhi 2014, Saeed 2014, Du 2012, Tekiner 2012, Rauf 2012, Dogac 2016, Mazzei 2017, Krajewska 2016, Ponnuvel 2015]
Substrates and products in Canavalia ensiformis: urea + H2O -> CO2 + NH3 [Alagna 1984, Dixon 1979a, Dixon 1980, Dixon 1979b, Dixon 1976, Houimel 1999, Tanaka 2004, Godjevargova 2005, Dominguez 2008, Kot 2010, Arfan 2010, Krajewska 2011, Krajewska 2009, Khan 2010a, Mangaldas 2010]; urea + H2O reverse reaction in water-organic solvent mixtures, the nature of the nonaqueous component of the solvent effects both the rate of the reaction and the position of the equilibrium; products: CO2 + NH3 [Butler 1977]; urea + H2O <=> CO2 + NH3 (reverse reaction in water-organic solvent mixtures, the nature of the nonaqueous component of the solvent effects both the rate of the reaction and the position of the equilibrium) [Butler 1987]; urea + H2O -> CO2 + 2 NH3 [Zaheer-ul-Haq 2008, Font 2008, Kot 2008, Krajewska 2008, Ansari 2009, Aslam 2011, Rehman 2019, Abdul Fattah 2018, Rauf 2015]; hydroxyurea -> HCO3- + NH4+ + NH2OH (using kinetic isotope effects it is shown that hydroxyurea exhibits biphasic kinetics with a rapid burst phase, followed by a very slow plateau phase. The plateau phase is attributed to irreversible substrate inhibition. The product, hydroxylamine, is shown to be a weak but reversible inhibitor of urease, it is not the cause of the plateau phase) [Marlier 2010]; urea + H2O -> 2 NH3 + CO2 [Berlicki 2012]
Metals and ions in Canavalia ensiformis: Nickel (study of nickel environment in the enzyme) [Alagna 1984]; Nickel (nickel metalloenzyme) [Alagna 1984, Dixon 1979a, Dixon 1980, Dixon 1976]; Nickel (enzyme contains 2 gatom of nickel per 96600 g of protein) [Dixon 1979a, Dixon 1980]; Nickel (nickel-containing metalloenzymel) [Follmer 2008]; K+ (assay with 200 mM KCl) [Marlier 2010]; Ni2+ (required for activity) [Krajewska 2009]; Ni2+ (metallocenter, nickel-dependent) [Mulinari 2011]; Ni2+ (nickel metallocentre) [Lodhi 2014]; Ni2+ (Ni(II)-containing enzyme) [Mazzei 2017]; Ni2+ (nickel-dependent metallo-enzyme) [Krajewska 2016]; Ni2+ (metal-dependent enzyme that contains nickel at its active site) [Ponnuvel 2015]
Inhibitors (-) in Canavalia ensiformis: EDTA [Dixon 1980]; 2-mercaptoethanol [Dixon 1979b]; F- [Dixon 1979b]; Phosphoramidate [Dixon 1979b, Dixon 1976]; Acetohydroxamate [Dixon 1976]; 2,2'-bi-1,3,4-oxadiazole-5,5'(4H,4'H)-dithione (pH 8.2, IC50: 0.133 mM) [Amtul 2004]; 4-(4-benzoyl-5-thioxo-4,5-dihydro-1,3,4-thiadiazol-2-yl)phenyl benzoate (pH 8.2, IC50: 0.234 mM) [Amtul 2004]; 4-amino-5-pyridin-4-yl-2,4-dihydro-3H-1,2,4-triazole-3-thione (pH 8.2, IC50: 0.163 mM) [Amtul 2004]; 5-(1-naphthyl)-1,3,4-oxadiazole-2(3H)-thione (pH 8.2, IC50: 0.214 mM) [Amtul 2004]; 5-benzhydryl-1,3,4-oxadiazole-2(3H)-thione (pH 8.2, IC50: 0.95 mM) [Amtul 2004]; 5-cyclohexyl-1,3,4-oxadiazole-2(3H)-thione (pH 8.2, IC50: 0.124 mM) [Amtul 2004]; 5-phenyl-1,3,4-thiadiazole-2(3H)-thione (pH 8.2, IC50: 0.29 mM) [Amtul 2004]; 5-pyridin-4-yl-1,3,4-oxadiazole-2(3H)-thione (pH 8.2, IC50: above 0.2 mM) [Amtul 2004]; 5-pyridin-4-yl-1,3,4-thiadiazole-2(3H)-thione (pH 8.2, IC50: 0.124 mM) [Amtul 2004]; 5-[(5-thioxo-4,5-dihydro-1,3,4-oxadiazol-2-yl)methyl]-1,3,4-oxadiazole-2(3H)-thione (pH 8.2, IC50: 0.095 mM) [Amtul 2004]; 5-[(5-thioxo-4,5-dihydro-1,3,4-thiadiazol-2-yl)methyl]-1,3,4-thiadiazole-2(3H)-thione (pH 8.2, IC50: 0.095 mM) [Amtul 2004]; 5-[3-(5-thioxo-4,5-dihydro-1,3,4-oxadiazol-2-yl)propyl]-1,3,4-oxadiazole-2(3H)-thione (pH 8.2, IC50: 0.093 mM) [Amtul 2004]; 5-[4-(benzyloxy)phenyl]-1,3,4-oxadiazole-2(3H)-thione (pH 8.2, IC50: 0.41 mM) [Amtul 2004]; 5-[4-(tert-butyl-dimethyl-silanyloxy)-phenyl]-3H-[1,3,4]oxadiazole-2-thione (pH 8.2, IC50: 0.244 mM) [Amtul 2004]; 2,2'-thenoin (IC50: 0.18 mM) [Tanaka 2004]; 2-hydroxy-1-phenylethanone (IC50: 0.47 mM) [Tanaka 2004]; Acetohydroxamic acid (IC50: 0.005 mM) [Tanaka 2004]; acetol (IC50: 2.9 mM) [Tanaka 2004]; furoin (IC50: 0.36 mM) [Tanaka 2004]; Hydroxyurea (IC50: 0.1 mM) [Tanaka 2004]; (2S)-2-(dimethylamino)-3-ethoxypropane-1-thiol (noncompetitive, 50% inhibition at 0.100 mM) [Amtul 2006]; not inhibitory: S-ethyl-L-cysteine, (2S)-2-(dimethylamino)-3-(ethylthio)propan-1-ol, (2S)-2-(dimethylamino)-3-mercaptopropan-1-ol, (2S)-2-(dimethylamino)-3-methoxypropane-1-thiol [Amtul 2006]; N-dimethyl-L-cysteine (noncompetitive, 50% inhibition at 0.058 mM) [Amtul 2006]; N-dimethyl-S-methyl-L-cysteine (noncompetitive, 50% inhibition at 0.078 mM) [Amtul 2006]; triphenylbismuth difluoride (first-order rate constant for inactivation 0.00158 per s) [Murafuji 2006]; tris(2,4,6-trimethylphenyl)bismuth (first-order rate constant for inactivation 0.0027 per s) [Murafuji 2006]
Inhibitors (-) in Canavalia ensiformis: tris(4-fluorophenyl)bismuth dichloride (first-order rate constant for inactivation 0.00158 per s) [Murafuji 2006]; tris(4-fluorophenyl)bismuth difluoride (first-order rate constant for inactivation 0.00259 per s) [Murafuji 2006]; tris(4-methylphenyl)bismuth dichloride (first-order rate constant for inactivation 0.00259 per s) [Murafuji 2006]; (R)-4-methoxydalbergione (50% inhibition at 0.067 mM, isolated from roots of Ranunculus repens) [Khan 2006a]; (R)-dalbergiophenol (50% inhibition at 0.035 mM, isolated from roots of Ranunculus repens) [Khan 2006a]; 3,4,5-Trihydroxybenzoate (50% inhibition at 0.032 mM) [Khan 2006a]; Thiourea (50% inhibition at 0.021 mM) [Khan 2006a, Khan 2006b]; Cd2+ (inhibitory effect of heavy metals over immobilized enzyme decreases in the order Cu2+, Cd2+, Zn2+, Ni2+, Pb2+) [Godjevargova 2005]; Cu2+ (inhibitory effect of heavy metals over immobilized enzyme decreases in the order Cu2+, Cd2+, Zn2+, Ni2+, Pb2+. Enzyme immobilized on membranes modified with NH2NH2/H2SO4, NaOH + ethylenediamine or H2O2 is most sensitive to Cu2+) [Godjevargova 2005]; Ni2+ (inhibitory effect of heavy metals over immobilized enzyme decreases in the order Cu2+, Cd2+, Zn2+, Ni2+, Pb2+) [Godjevargova 2005]; Pb2+ (inhibitory effect of heavy metals over immobilized enzyme decreases in the order Cu2+, Cd2+, Zn2+, Ni2+, Pb2+) [Godjevargova 2005]; Zn2+ (inhibitory effect of heavy metals over immobilized enzyme decreases in the order Cu2+, Cd2+, Zn2+, Ni2+, Pb2+) [Godjevargova 2005]; 1'-(trifluoroacetyl)-1,4'-bipiperidine (50% inhibition at 0.061 mM) [Khan 2006b]; 2,4,6-trimethyl-N-([1-[(2,4,6-trimethylphenyl)sulfonyl]piperidin-4-yl]methyl)benzenesulfonamide (50% inhibition at 0.038 mM) [Khan 2006b]; 3-methyl-N-[[1-(3-methylbut-2-en-1-yl)piperidin-4-yl]methyl]but-2-en-1-amine (50% inhibition at 0.063 mM) [Khan 2006b]; 3-phenoxy-N-[[1-(3-phenoxypropyl)piperidin-4-yl]methyl]propan-1-amine (50% inhibition at 0.043 mM) [Khan 2006b]; 4-methyl-N-([1-[(4-methylphenyl)sulfonyl]piperidin-4-yl]methyl)benzenesulfonamide (50% inhibition at 0.042 mM) [Khan 2006b]; 4-nitro-N-([1-[(4-nitrophenyl)sulfonyl]piperidin-4-yl]methyl)benzenesulfonamide (50% inhibition at 0.032 mM) [Khan 2006b]; methyl 3-(4-[[(3-methoxy-3-oxopropyl)amino]methyl]piperidin-1-yl)propanoate (50% inhibition at 0.019 mM) [Khan 2006b]; Boric acid (competitive, pH-variation study of inhibition constant) [Krajewska 2005]; Acetohydroxamic acid [Krajewska 2007, You 2010, Khan 2010a, Saeed 2014]
Inhibitors (-) in Canavalia ensiformis: Boric acid [Krajewska 2007]; fluoride [Krajewska 2007]; phenylphosphorodiamidate (the inhibitor is able to thoroughly protect the flap cysteines from the further reaction with disulfides, this apparently resulting from the closed conformation of the flap. The inhibitor may be regarded as the most suitable inhibitor for active-site protection experiments in inhibition studies of urease) [Krajewska 2007]; 1,1-dimethyl-3-[(1S)-1-naphthalen-1-ylethyl]selenourea [Sivapriya 2007]; 1-cyclohexyl-3,3-dimethyl-1-(1-methylethyl)selenourea [Sivapriya 2007]; 3-(4-bromobenzyl)-1,1-dimethylselenourea [Sivapriya 2007]; 3-(4-bromophenyl)-1,1-dimethylthiourea [Sivapriya 2007]; 3-dodecyl-1,1-dimethylthiourea [Sivapriya 2007]; N-(1,3-benzothiazol-2-yl)phosphoric triamide [Dominguez 2008]; N-(2-nitrophenyl)phosphoric triamide [Dominguez 2008, Font 2008]; N-(4-methyl-2-nitrophenyl)phosphoric triamide [Dominguez 2008, Font 2008]; N-n-butylthiophosphoric triamide [Dominguez 2008, Font 2008]; 7'-hydroxy-2,2'-dioxo-2H,2'H-6,8'-bichromen-7-yl alpha-L-mannopyranoside [Ayaz 2006]; 7'-hydroxy-2,2'-dioxo-3'-[(2-oxo-2H-chromen-7-yl)oxy]-2H,2'H-8,8'-bichromen-7-yl alpha-D-glucopyranoside [Ayaz 2006]; 7'-methoxy-2,2'-dioxo-3'-[(2-oxo-2H-chromen-7-yl)oxy]-2H,2'H-8,8'-bichromen-7-yl alpha-D-glucopyranoside [Ayaz 2006]; 7-hydroxy-2,2'-dioxo-2H,2'H-6,8'-bichromen-7'-yl alpha-L-mannopyranoside [Ayaz 2006]; 7-[(7-methoxy-2-oxo-2H-chromen-3-yl)oxy]-2-oxo-2H-chromen-6-yl alpha-D-glucopyranoside [Ayaz 2006]; 8-hydroxy-3-[(6-hydroxy-2-oxo-2H-chromen-7-yl)oxy]-2-oxo-2H-chromen-7-yl beta-D-glucopyranoside [Ayaz 2006]; Thiourea [Ayaz 2006, Khan 2004, Ansari 2009, Arfan 2010, Akhtar 2010, Khan 2010b, Aslam 2011, Adsul 2013, Abdul Fattah 2018, Rauf 2015]; tetrachloro-o-benzoquinone (no recovery of urease activity bound in the urease-inhibitor complex after dilution or addition of dithiothreitol) [Kot 2006a]; tetrachloro-p-benzoquinone [Kot 2006a]; p-benzoquinone [Kot 2006b]; specific cation-binding sites determining the structural dynamics of the enzyme-polyelectrolyte complex play the regulating role in the urease molecule [Saburova 2008]; 3,3'-(2-bromobenzylidene)-bis-(4-hydroxycoumarin) [Khan 2004]; 3,3'-(2-chlorobenzylidene)-bis-(4-hydroxycoumarin) [Khan 2004]; 3,3'-(2-methoxybenzylidene)-bis-(4-hydroxycoumarin) [Khan 2004]; 3,3'-(2-phenylpropylidene)-bis-(4-hydroxycoumarin) [Khan 2004]; 3,3'-(2-pyridyl-methylene)-bis-(4-hydroxycoumarin) [Khan 2004]; 3,3'-(2-pyrolidene)-bis-(4-hydroxycoumarin) [Khan 2004]
Inhibitors (-) in Canavalia ensiformis: 3,3'-(3-chlorobenzylidene)-bis-(4-hydroxycoumarin) [Khan 2004]; 3,3'-(3-cinnamylidene)-bis-(4-hydroxycoumarin) [Khan 2004]; 3,3'-(3-hydroxybenzylidene)-bis-(4-hydroxycoumarin) [Khan 2004]; 3,3'-(3-indolidene)-bis-(4-hydroxycoumarin) [Khan 2004]; 3,3'-(3-methoxybenzylidene)-bis-(4-hydroxycoumarin) [Khan 2004]; 3,3'-(4-hydroxybenzylidene)-bis-(4-hydroxycoumarin) [Khan 2004]; 3,3'-(4-methoxybenzylidene)-bis-(4-hydroxycoumarin) [Khan 2004]; 3,3'-(4-nitrobenzylidene)-bis-(4-hydroxycoumarin) [Khan 2004]; 3,3'-(crotonalidene)-bis-(4-hydroxycoumarin) [Khan 2004]; 3,3'-(dihydrocinnamylidene)-bis-(4-hydroxycoumarin) [Khan 2004]; 3,3'-ethylidenebis-(4-hydroxycoumarin) [Khan 2004]; 3,3'-methylenebis-(4-hydroxycoumarin) [Khan 2004]; 3,3'-n-butylidene-bis(4-hydroxycoumarin) [Khan 2004]; 3,3'-n-hexylidene-bis(4-hydroxycoumarin) [Khan 2004]; 3,3'-n-pentylidene-bis(4-hydroxycoumarin) [Khan 2004]; 3,3'-(1H-indol-3-ylmethanediyl)bis(4-hydroxy-2H-chromen-2-one) [Zaheer-ul-Haq 2008]; 3,3'-(1H-pyrrol-2-ylmethanediyl)bis(4-hydroxy-2H-chromen-2-one) [Zaheer-ul-Haq 2008]; 3,3'-(2-phenylpropane-1,1-diyl)bis(4-hydroxy-2H-chromen-2-one) [Zaheer-ul-Haq 2008]; 3,3'-(2E)-but-2-ene-1,1-diylbis(4-hydroxy-2H-chromen-2-one) [Zaheer-ul-Haq 2008]; 3,3'-(3-phenylpropane-1,1-diyl)bis(4-hydroxy-2H-chromen-2-one) [Zaheer-ul-Haq 2008]; 3,3'-(naphthalen-1-ylmethanediyl)bis(4-hydroxy-2H-chromen-2-one) [Zaheer-ul-Haq 2008]; 3,3'-(pyridin-3-ylmethanediyl)bis(4-hydroxy-2H-chromen-2-one) [Zaheer-ul-Haq 2008]; 3,3'-(pyridin-4-ylmethanediyl)bis(4-hydroxy-2H-chromen-2-one) [Zaheer-ul-Haq 2008]; 3,3'-butane-1,1-diylbis(4-hydroxy-2H-chromen-2-one) [Zaheer-ul-Haq 2008]; 3,3'-ethane-1,1-diylbis(4-hydroxy-2H-chromen-2-one) [Zaheer-ul-Haq 2008]; 3,3'-hexane-1,1-diylbis(4-hydroxy-2H-chromen-2-one) [Zaheer-ul-Haq 2008]; 3,3'-methanediylbis(4-hydroxy-2H-chromen-2-one) [Zaheer-ul-Haq 2008]; 3,3'-pentane-1,1-diylbis(4-hydroxy-2H-chromen-2-one) [Zaheer-ul-Haq 2008]; 3,3'-[(1E)-1-phenylprop-1-ene-3,3-diyl]bis(4-hydroxy-2H-chromen-2-one) [Zaheer-ul-Haq 2008]; 3,3'-[(2-bromophenyl)methanediyl]bis(4-hydroxy-2H-chromen-2-one) [Zaheer-ul-Haq 2008]; 3,3'-[(2-chlorophenyl)methanediyl]bis(4-hydroxy-2H-chromen-2-one) [Zaheer-ul-Haq 2008]; 3,3'-[(2-methoxyphenyl)methanediyl]bis(4-hydroxy-2H-chromen-2-one) [Zaheer-ul-Haq 2008]; 3,3'-[(3,4,5-trimethoxyphenyl)methanediyl]bis(4-hydroxy-2H-chromen-2-one) [Zaheer-ul-Haq 2008]; 3,3'-[(3,4-dimethoxyphenyl)methanediyl]bis(4-hydroxy-2H-chromen-2-one) [Zaheer-ul-Haq 2008]
Inhibitors (-) in Canavalia ensiformis: 3,3'-[(3-aminophenyl)methanediyl]bis(4-hydroxy-2H-chromen-2-one) [Zaheer-ul-Haq 2008]; 3,3'-[(3-chlorophenyl)methanediyl]bis(4-hydroxy-2H-chromen-2-one) [Zaheer-ul-Haq 2008]; 3,3'-[(3-ethoxy-4-hydroxyphenyl)methanediyl]bis(4-hydroxy-2H-chromen-2-one) [Zaheer-ul-Haq 2008]; 3,3'-[(3-hydroxyphenyl)methanediyl]bis(4-hydroxy-2H-chromen-2-one) [Zaheer-ul-Haq 2008]; 3,3'-[(3-methoxyphenyl)methanediyl]bis(4-hydroxy-2H-chromen-2-one) [Zaheer-ul-Haq 2008]; 3,3'-[(3-nitrophenyl)methanediyl]bis(4-hydroxy-2H-chromen-2-one) [Zaheer-ul-Haq 2008]; 3,3'-[(4-hydroxyphenyl)methanediyl]bis(4-hydroxy-2H-chromen-2-one) [Zaheer-ul-Haq 2008]; 3,3'-[(4-methoxyphenyl)methanediyl]bis(4-hydroxy-2H-chromen-2-one) [Zaheer-ul-Haq 2008]; 3,3'-[(4-nitrophenyl)methanediyl]bis(4-hydroxy-2H-chromen-2-one) [Zaheer-ul-Haq 2008]; 3,3'-[[4-(1-methylethyl)phenyl]methanediyl]bis(4-hydroxy-2H-chromen-2-one) [Zaheer-ul-Haq 2008]; 3,3'-[[4-(dimethylamino)phenyl]methanediyl]bis(4-hydroxy-2H-chromen-2-one) [Zaheer-ul-Haq 2008]; 3,5-dimethylphenyl diamidophosphate [Font 2008]; 4-(benzyloxy)phenyl diamidophosphate [Font 2008]; 4-nitrophenyl diamidophosphate [Font 2008]; N-(2-methoxy-4-nitrophenyl)phosphoric triamide [Font 2008]; N-(2-phenylethyl)phosphoric triamide [Font 2008]; N-(2-phenylethyl)phosphorothioic triamide [Font 2008]; N-(3-methoxyphenyl)phosphoric triamide [Font 2008]; N-(3-methylpyridin-2-yl)phosphorothioic triamide [Font 2008]; N-(3-morpholin-2-ylpropyl)phosphoric triamide [Font 2008]; N-(3-nitropyridin-2-yl)phosphoric triamide [Font 2008]; N-(4-cyclohexylphenyl)phosphoric triamide [Font 2008]; N-(4-methoxy-1,3-benzothiazol-2-yl)phosphoric triamide [Font 2008]; N-(4-methyl-1,3-benzothiazol-2-yl)phosphoric triamide [Font 2008]; N-(4-nitrophenyl)phosphoric triamide [Font 2008]; N-(4-phenoxyphenyl)phosphoric triamide [Font 2008]; N-(6-ethoxy-1,3-benzothiazol-2-yl)phosphoric triamide [Font 2008]; N-(6-fluoro-1,3-benzothiazol-2-yl)phosphoric triamide [Font 2008]; N-1,3-benzothiazol-2-ylphosphoric triamide [Font 2008]; N-1,3-benzothiazol-2-ylphosphorothioic triamide [Font 2008]; N-adamant-1-ylphosphoric triamide [Font 2008]; N-n-butylphosphoric triamide [Font 2008]; N-naphthalen-1-ylphosphoric triamide [Font 2008]; N-phenylphosphoric triamide [Font 2008]; N-[2-(4-fluorophenyl)ethyl]phosphoric triamide [Font 2008]; N-[2-(difluoromethoxy)phenyl]phosphoric triamide [Font 2008]; N-[2-(trifluoromethoxy)phenyl]phosphoric triamide [Font 2008]; N-[4-(benzyloxy)phenyl]phosphoric triamide [Font 2008]
Inhibitors (-) in Canavalia ensiformis: O-[4-(benzyloxy)phenyl] diamidothiophosphate [Font 2008]; phenylphosphorodiamidate [Font 2008]; N-ethylmaleimide (irreversible inactivation) [Kot 2008]; (Hg2)2+ [Krajewska 2008]; Ag+ [Krajewska 2008]; Cu2+ [Krajewska 2008]; Hg2+ [Krajewska 2008]; (2E)-3-(1,3-benzodioxol-5-yl)-1-(2-hydroxyphenyl)prop-2-en-1-one [Ansari 2009]; 2,4-diphenyl-2,3-dihydro-1,5-benzothiazepine [Ansari 2009]; 2-(4-methylphenyl)-4-phenyl-2,3-dihydro-1,5-benzothiazepine [Ansari 2009]; 2-(4-nitrophenyl)-4-phenyl-2,3-dihydro-1,5-benzothiazepine [Ansari 2009]; 2-[(2S,4R)-2-(4-fluorophenyl)-2,3,4,5-tetrahydro-1,5-benzothiazepin-4-yl]phenol [Ansari 2009]; 2-[(2S,4R)-2-phenyl-2,3,4,5-tetrahydro-1,5-benzothiazepin-4-yl]phenol [Ansari 2009]; 2-[2-(1,3-benzodioxol-5-yl)-2,3-dihydro-1,5-benzothiazepin-4-yl]phenol [Ansari 2009]; 1,4-Naphthoquinone [Kot 2010]; 5-hydroxy-1,4-naphthoquinone (5-hydroxy-1,4-naphthoquinone, juglone, acts as a strong, time and concentration dependent inactivator of urease. The reactivation of juglone-modified urease shows the participation of reversible and irreversible contribution in the inactivation. In the presence of an excess of DTT, urease inactivated by juglone regains 70% of its activity. The reversible inactivation is attributed to oxidation of the essential urease thiols by reactive oxygen species (ROS) realizing during reduction of juglone to seminaphthoquinone. The irreversible contribution in the inhibition is assumed as an arylation of urease thiol groups by juglone) [Kot 2010]; avicularin [Shabana 2010]; guaijaverin [Shabana 2010]; isoquercitrin [Shabana 2010]; quercetin [Shabana 2010]; quercetin-4'-O-beta-D-glucopyranoside [Shabana 2010]; quercitrin [Shabana 2010]; (2-[[(2-[[2-(hydroxy-kappaO)ethyl]amino-kappaN]ethyl)imino-kappaN]methyl]-4-nitrophenolato-kappaO)(methoxymethanolato-kappaO)zinc [You 2010]; (2-[[(2-[[2-(hydroxy-kappaO)ethyl]amino-kappaN]ethyl)imino-kappaN]methyl]-4-nitrophenolato-kappaO)(nitrato-kappaO)copper [You 2010]; chloro(2-[[(2-[[2-(hydroxy-kappaO)ethyl]amino-kappaN]ethyl)imino-kappaN]methyl]-4-nitrophenolato-kappaO)copper [You 2010]; 2,4,6-trihydroxy-9H-xanthen-9-one [Arfan 2010]; 3,4,5-trihydroxy-9H-xanthen-9-one [Arfan 2010]; tetracosyl (2E)-3-(3,4-dihydroxyphenyl)prop-2-enoate [Arfan 2010]; 4-(4-bromophenyl)-5-[hydroxy(phenyl)methyl]-2,4-dihydro-3H-1,2,4-triazole-3-thione [Akhtar 2010]; 4-(4-chlorophenyl)-5-[hydroxy(phenyl)methyl]-2,4-dihydro-3H-1,2,4-triazole-3-thione [Akhtar 2010]; 5-[hydroxy(phenyl)methyl]-4-(4-methylphenyl)-2,4-dihydro-3H-1,2,4-triazole-3-thione [Akhtar 2010]

References:
[Alagna 1984] Alagna, L.; Hasnain, S.S.; Piggott, B.; Williams, D.J. The nickel ion environment in jack bean urease (1984), Biochem. J., 220, 591-595.
[Dixon 1979a] Dixon, N.E.; Blakeley, R.L.; Zerner, B. Jack bean urease (EC 3.5.1.5). I. A simple dry ashing procedure for the microdetermination of trace metals in proteins. The nickel content of urease (1979), Can. J. Biochem., 58, 469-473.
[Dixon 1980] Dixon, N.E.; Gazzola, C.; Asher, C.J.; Lee, D.S.W.; Blakeley, R.L.; Zerner, B. Jack bean urease (EC 3.5.1.5). II. The relationship between nickel, enzymatic activity, and the abnormal ultraviolet spectrum. The nickel content of jack bean (1980), Can. J. Biochem., 58, 474-480.
[Dixon 1979b] Dixon, N.E.; Blakeley, R.L.; Zerner, B. Jack bean urease (EC 3.5.1.5). III. The involvement of active-site nickel ion in inhibition by beta-mercaptoethanol, phosphoramidate, and fluoride (1979), Can. J. Biochem., 58, 481-488.
[Butler 1977] Butler, L.G.; Reithel, F.J. Urease-catalyzed urea synthesis (1977), Arch. Biochem. Biophys., 178, 43-50.
[Dixon 1976] Dixon, N.E.; Gazzola, C.; Blakeley, R.L.; Zerner, B. Metal ions in enzymes using ammonia or amides (1976), Science, 191, 1144-1150.
[Butler 1987] Butler, L.G. Synthesis of urea with urease in water-organic solvent mixtures (1987), Methods Enzymol., 136, 234-238.
[Houimel 1999] Houimel, M.; Mach, J.P.; Corthesy-Theulaz, I.; Fisch, I. New inhibitors of Helicobacter pylori urease holoenzyme selected from phage-displayed peptide libraries (1999), Eur. J. Biochem., 262, 774-780.
[Amtul 2004] Amtul, Z.; Rasheed, M.; Choudhary, M.I.; Rosanna, S.; Khan, K.M.; Atta Ur, R. Kinetics of novel competitive inhibitors of urease enzymes by a focused library of oxadiazoles/thiadiazoles and triazoles (2004), Biochem. Biophys. Res. Commun., 319, 1053-1063.
[Tanaka 2004] Tanaka, T.; Kawase, M.; Tani, S. alpha-Hydroxyketones as inhibitors of urease (2004), Bioorg. Med. Chem., 12, 501-505.
[Amtul 2006] Amtul, Z.; Kausar, N.; Follmer, C.; Rozmahel, R.F.; Atta-Ur-Rahman, R.F.; Kazmi, S.A.; Shekhani, M.S.; Eriksen, J.L.; Khan, K.M.; Choudhary, M.I. Cysteine based novel noncompetitive inhibitors of urease(s)- distinctive inhibition susceptibility of microbial and plant ureases (2006), Bioorg. Med. Chem., 14, 6737-6744.
[Murafuji 2006] Murafuji, T.; Azuma, T.; Miyoshi, Y.; Ishibashi, M.; Rahman, A.F.; Migita, K.; Sugihara, Y.; Mikata, Y. Inhibition of jack bean urease by organobismuth compounds (2006), Bioorg. Med. Chem. Lett., 16, 1510-1513.
[Khan 2006a] Khan, W.N.; Lodhi, M.A.; Ali, I.; Azhar-Ul-Haq, I.; Malik, A.; Bilal, S.; Gul, R.; Choudhary, M.I. New natural urease inhibitors from Ranunculus repens (2006), J. Enzyme Inhib. Med. Chem., 21, 17-19.
[Godjevargova 2005] Godjevargova, T.; Gabrovska, K. Kinetic parameters of urease immobilized on modified acrylonitrile copolymer membranes in the presence and absence of Cu(II) ions (2005), Macromol. Biosci., 5, 459-466.
[Khan 2006b] Khan, K.M.; Saify, Z.S.; Arif Lodhi, M.; Butt, N.; Perveen, S.; Maharvi, G.M.; Choudhary, M.I.; Atta-Ur-Rahman, M.I. Piperidines: a new class of urease inhibitors (2006), Nat. Prod. Res., 20, 523-530.
[Krajewska 2005] Krajewska, B.; Ciurli, S. Jack bean (Canavalia ensiformis) urease. Probing acid-base groups of the active site by pH variation (2005), Plant Physiol. Biochem., 43, 651-658.
[Krajewska 2007] Krajewska, B.; Zaborska, W. Jack bean urease: the effect of active-site binding inhibitors on the reactivity of enzyme thiol groups (2007), Bioorg. Chem., 35, 355-365.
[Sivapriya 2007] Sivapriya, K.; Suguna, P.; Banerjee, A.; Saravanan, V.; Rao, D.N.; Chandrasekaran, S. Facile one-pot synthesis of thio and selenourea derivatives: a new class of potent urease inhibitors (2007), Bioorg. Med. Chem. Lett., 17, 6387-6391.
[Dominguez 2008] Dominguez, M.J.; Sanmartin, C.; Font, M.; Palop, J.A.; San Francisco, S.; Urrutia, O.; Houdusse, F.; Garcia-Mina, J.M. Design, synthesis, and biological evaluation of phosphoramide derivatives as urease inhibitors (2008), J. Agric. Food Chem., 56, 3721-3731.
[Ayaz 2006] Ayaz, M.; Lodhi, M.A.; Riaz, M.; Ul-haq, A.; Malik, A.; Choudhary, M.I. Novel urease inhibitors from Daphne oleoids (2006), J. Enzyme Inhib. Med. Chem., 21, 527-529.
[Kot 2006a] Kot, M.; Zaborska, W. Inhibition of jack bean urease by tetrachloro-o-benzoquinone and tetrachloro-p-benzoquinone (2006), J. Enzyme Inhib. Med. Chem., 21, 537-542.
[Kot 2006b] Kot, M. Inhibition of jack bean urease by p-benzoquinone: elucidation of the role of thiols and reversibility of the process (2006), J. Enzyme Inhib. Med. Chem., 21, 697-701.
[Mulinari 2007] Mulinari, F.; Staniscuaski, F.; Bertholdo-Vargas, L.R.; Postal, M.; Oliveira-Neto, O.B.; Rigden, D.J.; Grossi-de-Sa, M.F.; Carlini, C.R. Jaburetox-2Ec: An insecticidal peptide derived from an isoform of urease from the plant Canavalia ensiformis (2007), Peptides, 28, 2042-2050.
[Follmer 2008] Follmer, C. Insights into the role and structure of plant ureases (2008), Phytochemistry, 69, 18-28.
[Saburova 2008] Saburova, E.A.; Tikhonenko, S.A.; Dybovskaya, Y.N.; Sukhorukov, B.I. Changes in the activity and structure of urease in the interaction with polyelectrolytes (2008), Russ. J. Phys. Chem. A, 82, 468-474.
[Becker-Ritt 2007] Becker-Ritt, A.B.; Martinelli, A.H.; Mitidieri, S.; Feder, V.; Wassermann, G.E.; Santi, L.; Vainstein, M.H.; Oliveira, J.T.; Fiuza, L.M.; Pasquali, G.; Carlini, C.R. Antifungal activity of plant and bacterial ureases (2007), Toxicon, 50, 971-983.
[Khan 2004] Khan, K.M.; Iqbal, S.; Lodhi, M.A.; Maharvi, G.M.; Ullah, Z.; Choudhary, M.I.; Rahman, A.U.; Perveen, S. Biscoumarin: new class of urease inhibitors; economical synthesis and activity (2004), Bioorg. Med. Chem., 15, 1963-1968.
[Zaheer-ul-Haq 2008] Zaheer-ul-Haq, K.; Lodhi, M.A.; Ahmad Nawaz, S.; Iqbal, S.; Mohammed Khan, K.; Rode, B.M.; Atta-ur-Rahman, B.M.; Choudhary, M.I. 3D-QSAR CoMFA studies on bis-coumarine analogues as urease inhibitors: a strategic design in anti-urease agents (2008), Bioorg. Med. Chem., 16, 3456-3461.
[Font 2008] Font, M.; Dominguez, M.J.; Sanmartin, C.; Palop, J.A.; San-Francisco, S.; Urrutia, O.; Houdusse, F.; Garcia-Mina, J.M. Structural characteristics of phosphoramide derivatives as urease inhibitors. Requirements for activity (2008), J. Agric. Food Chem., 56, 8451-8460.
[Kot 2008] Kot, M.; Bicz, A. Inactivation of jack bean urease by N-ethylmaleimide: pH dependence, reversibility and thiols influence (2008), J. Enzyme Inhib. Med. Chem., 23, 514-520.
[Krajewska 2008] Krajewska, B. Mono- (Ag, Hg) and di- (Cu, Hg) valent metal ions effects on the activity of jack bean urease. Probing the modes of metal binding to the enzyme (2008), J. Enzyme Inhib. Med. Chem., 23, 535-542.
[Ansari 2009] Ansari, F.L.; Wadood, A.; Ullah, A.; Iftikhar, F.; Ul-Haq, Z. In silico studies of urease inhibitors to explore ligand-enzyme interactions (2009), J. Enzyme Inhib. Med. Chem., 24, 151-156.
[Balasubramanian 2009] Balasubramanian, A.; Ponnuraj, K. Purification, crystallization and preliminary X-ray analysis of urease from jack bean (Canavalia ensiformis) (2009), Acta Crystallogr. Sect. F, 65, 949-951.
[Marlier 2010] Marlier, J.F.; Robins, L.I.; Tucker, K.A.; Rawlings, J.; Anderson, M.A.; Cleland, W.W. A Kinetic and Isotope Effect Investigation of the Urease-Catalyzed Hydrolysis of Hydroxyurea (2010), Biochemistry, 49, 8213-8219.
[Kot 2010] Kot, M.; Karcz, W.; Zaborska, W. 5-Hydroxy-1,4-naphthoquinone (juglone) and 2-hydroxy-1,4-naphthoquinone (lawsone) influence on jack bean urease activity: Elucidation of the difference in inhibition activity (2010), Bioorg. Chem., 38, 132-137.
[Shabana 2010] Shabana, S.; Kawai, A.; Kai, K.; Akiyama, K.; Hayashi, H. Inhibitory activity against urease of quercetin glycosides isolated from Allium cepa and Psidium guajava (2010), Biosci. Biotechnol. Biochem., 74, 878-880.
[You 2010] You, Z.L.; Ni, L.L.; Shi, D.H.; Bai, S. Synthesis, structures, and urease inhibitory activities of three copper(II) and zinc(II) complexes with 2-{[2-(2-hydroxyethylamino)ethylimino]methyl}-4-nitrophenol (2010), Eur. J. Med. Chem., 45, 3196-3199.
[Arfan 2010] Arfan, M.; Ali, M.; Ahmad, H.; Anis, I.; Khan, A.; Choudhary, M.I.; Shah, M.R. Urease inhibitors from Hypericum oblongifolium WALL (2010), J. Enzyme Inhib. Med. Chem., 25, 296-299.
[Akhtar 2010] Akhtar, T.; Hameed, S.; Khan, K.M.; Khan, A.; Choudhary, M.I. Design, synthesis, and urease inhibition studies of some 1,3,4-oxadiazoles and 1,2,4-triazoles derived from mandelic acid (2010), J. Enzyme Inhib. Med. Chem., 25, 572-576.
[Krajewska 2011] Krajewska, B.; Brindell, M. Urease activity and l-ascorbic acid (2011), J. Enzyme Inhib. Med. Chem., 26, 309-318.
[Balasubramanian 2010] Balasubramanian, A.; Ponnuraj, K. Crystal structure of the first plant urease from jack bean: 83 years of journey from its first crystal to molecular structure (2010), J. Mol. Biol., 400, 274-283.
[Krajewska 2009] Krajewska, B. Ureases I. Functional, catalytic and kinetic properties: A review (2009), J. Mol. Catal. B, 59, 9-21.
[Khan 2010a] Khan, K.M.; Wadood, A.; Ali, M.; Zia-Ullah, M.; Ul-Haq, Z.; Lodhi, M.A.; Khan, M.; Perveen, S.; Choudhary, M.I. Identification of potent urease inhibitors via ligand- and structure-based virtual screening and in vitro assays (2010), J. Mol. Graph. Model., 28, 792-798.
[Mangaldas 2010] Mangaldas, K.; Rajput, Y.; Sharma, R. Urease immobilization on arylamine glass beads and its characterization (2010), J. Plant Biochem. Biotechnol., 19, 73-77.
[Berlicki 2012] Berlicki, L.; Bochno, M.; Grabowiecka, A.; Bialas, A.; Kosikowska, P.; Kafarski, P. N-Substituted aminomethanephosphonic and aminomethane-P-methylphosphinic acids as inhibitors of ureases (2012), Amino Acids, 42, 1937-1945.
[Mulinari 2011] Mulinari, F.; Becker-Ritt, A.B.; Demartini, D.R.; Ligabue-Braun, R.; Staniscuaski, F.; Verli, H.; Fragoso, R.R.; Schroeder, E.K.; Carlini, C.R.; Grossi-de-Sa, M.F. Characterization of JBURE-IIb isoform of Canavalia ensiformis (L.) DC urease (2011), Biochim. Biophys. Acta, 1814, 1758-1768.
[Khan 2010b] Khan, I.; Ali, S.; Hameed, S.; Rama, N.H.; Hussain, M.T.; Wadood, A.; Uddin, R.; Ul-Haq, Z.; Khan, A.; Ali, S.; Choudhary, M.I. Synthesis, antioxidant activities and urease inhibition of some new 1,2,4-triazole and 1,3,4-thiadiazole derivatives (2010), Eur. J. Med. Chem., 45, 5200-5207.
[Aslam 2011] Aslam, M.A.; Mahmood, S.U.; Shahid, M.; Saeed, A.; Iqbal, J. Synthesis, biological assay in vitro and molecular docking studies of new Schiff base derivatives as potential urease inhibitors (2011), Eur. J. Med. Chem., 46, 5473-5479.
[Defferrari 2011] Defferrari, M.S.; Demartini, D.R.; Marcelino, T.B.; Pinto, P.M.; Carlini, C.R. Insecticidal effect of Canavalia ensiformis major urease on nymphs of the milkweed bug Oncopeltus fasciatus and characterization of digestive peptidases (2011), Insect Biochem. Mol. Biol., 41, 388-399.
[Lodhi 2014] Lodhi, M.A.; Shams, S.; Choudhary, M.I.; Lodhi, A.; Ul-Haq, Z.; Jalil, S.; Nawaz, S.A.; Khan, K.M.; Iqbal, S.; Rahman, A.U. Structural basis of binding and rationale for the potent urease inhibitory activity of biscoumarins (2014), BioMed Res. Int., 2014, 935039.
[Saeed 2014] Saeed, A.; Khan, M.S.; Rafique, H.; Shahid, M.; Iqbal, J. Design, synthesis, molecular docking studies and in vitro screening of ethyl 4-(3-benzoylthioureido) benzoates as urease inhibitors (2014), Bioorg. Chem., 52, 1-7.
[Khan 2014b] Khan, K.M.; Naz, F.; Taha, M.; Khan, A.; Perveen, S.; Choudhary, M.I.; Voelter, W. Synthesis and in vitro urease inhibitory activity of N,N'-disubstituted thioureas (2014), Eur. J. Med. Chem., 74, 314-323.
[Adsul 2013] Adsul, L.K.; Bandgar, B.P.; Chavan, H.V.; Jalde, S.S.; Dhakane, V.D.; Shirfule, A.L. Synthesis and biological evaluation of novel series of aminopyrimidine derivatives as urease inhibitors and antimicrobial agents (2013), J. Enzyme Inhib. Med. Chem., 28, 1316-1323.
[Du 2012] Du, N.; Sheng, L.; Xu, H.; Song, C.; Chen, S. Kinetics of competitive inhibition of jack bean urease by boric acid (2012), J. Mol. Catal. B, 82, 53-58.
[Tekiner 2012] Tekiner, P.; Percin, I.; Erguen, B.; Yavuz, H.; Aksoez, E. Purification of urease from jack bean (Canavalia ensiformis) with copper (II) chelated poly(hydroxyethyl methacrylate-N-methacryloyl-(L)-histidine methyl ester) cryogels (2012), J. Mol. Recognit., 25, 549-554.
[Rauf 2012] Rauf, A.; Liaqat, S.; Qureshi, A.; Yaqub, M.; Rehman, A.; Hassan, M.; Chohan, Z.; Nasim, F.; Hadda, T. Synthesis, characterization, and urease inhibition of 5-substituted-8-methyl-2H-pyrido[1,2-a]pyrimidine-2,4(3H)-diones (2012), Med. Chem. Res., 21, 60-74.
[Dogac 2016] Dogac, Y.I.; Teke, M. Synthesis and characterisation of biocompatible polymer-conjugated magnetic beads for enhancement stability of urease (2016), Appl. Biochem. Biotechnol., 179, 94-110 .
[Tian 2015] Tian, B.; Wong, W.Y.; Hegmann, E.; Gaspar, K.; Kumar, P.; Chao, H. Production and characterization of a camelid single domain antibody-urease enzyme conjugate for the treatment of cancer (2015), Bioconjug. Chem., 26, 1144-1155 .
[Rehman 2019] Rehman, N.U.; Khan, A.; Al-Harrasi, A.; Khiat, M.; Hussain, H.; Wadood, A.; Riaz, M. Natural urease inhibitors from Aloe vera resin and Lycium shawii and their structural-activity relationship and molecular docking study (2019), Bioorg. Chem., 88, 102955 .
[Abdul Fattah 2018] Abdul Fattah, T.; Saeed, A.; Channar, P.A.; Ashraf, Z.; Abbas, Q.; Hassan, M.; Larik, F.A. Synthesis, enzyme inhibitory kinetics, and computational studies of novel 1-(2-(4-isobutylphenyl) propanoyl)-3-arylthioureas as Jack bean urease inhibitors (2018), Chem. Biol. Drug Des., 91, 434-447 .
[Rauf 2015] Rauf, M.K.; Yaseen, S.; Badshah, A.; Zaib, S.; Arshad, R.; Imtiaz-Ud-Din, R.; Tahir, M.N.; Iqbal, J. Synthesis, characterization and urease inhibition, in vitro anticancer and antileishmanial studies of Ni(II) complexes with N,N,N-trisubstituted thioureas (2015), J. Biol. Inorg. Chem., 20, 541-554 .
[Mazzei 2017] Mazzei, L.; Cianci, M.; Musiani, F.; Lente, G.; Palombo, M.; Ciurli, S. Inactivation of urease by catechol kinetics and structure (2017), J. Inorg. Biochem., 166, 182-189 .
[Krajewska 2016] Krajewska, B. A combined temperature-pH study of urease kinetics. Assigning pKa values to ionizable groups of the active site involved in the catalytic reaction (2016), J. Mol. Catal. B, 124, 70-76 .
[Ponnuvel 2015] Ponnuvel, S.; Subramanian, B.; Ponnuraj, K. Conformational change results in loss of enzymatic activity of jack bean urease on its interaction with silver nanoparticle (2015), Protein J., 34, 329-337 .